Fate of palmitate in hepatocytes
Lipotoxic lethal and sublethal stress signaling in hepatocytes: relevance to NASH pathogenesis. Petra Hirsova, et al. J Lipid Res. 2016 Oct;57(10):1758-1770. PMC5036373, F1

Fate of palmitate in hepatocytes. Excess palmitate delivered to hepatocytes is converted to palmitoyl-CoA and can induce the formation of ceramide via the de novo pathway at the ER and LPC via PLA2 action on phosphatidylcholine (PC), which in turn is derived from diacylglycerol (DAG). Though palmitate can activate the proapoptotic machinery, palmitate itself and palmitate-derived LPC and ceramide all lead to the release of EVs from hepatocytes. Palmitate is buffered in hepatocytes by either oxidation or conversion to triglyceride, both of which mitigate palmitate-induced lipotoxicity.

Candidate Homo sapiens genes, from OCR of the figure and alias matching: PLA2G1B, PLA2G7, PC, PLA2G12A, PLA2G2F, PLA2G10, PLA2G12B, PLA2G4C, PLA2G6, PLA2G4D, PLA2G2A, PLA2G4A, PLA2G2D, PLA2G5, PLA2G3, PLA2G2E, PLA2G2C
